GDP-L-fucose biosynthesis I (from GDP-D-mannose)

Organisms with evidence: Arabidopsis thaliana col, Escherichia coli K-12 substr. MG1655, Homo sapiens, Mortierella alpina
Source: MetaCyc

Identifier: PWY-66
Synonyms: GDP-L-fucose biosynthesis I (de novo synthesis)
Pathway class: GDP-sugar Biosynthesis
Part of: colanic acid building blocks biosynthesis; superpathway of GDP-mannose-derived O-antigen building blocks biosynthesis
Linked pathways: GDP-α-D-mannose -> GDP-mannose biosynthesis; GDP-α-D-mannose -> GDP-mannose biosynthesis
Expected taxonomic range: Bacteria; Eukaryota
Key reactions: GDP-L-fucose synthase; GDP-L-fucose synthase
References: PMID 12881408, 20035716, 9525924, 8910301

Summary:
General Background

L-fucopyranose is an important monosaccharide found in a diverse array of organisms. It is a carbohydrate component of bacterial lipopolysaccharides, mammalian and plant glycoproteins (such as the human antigenic glycoproteins or glycolipids of erythrocyte membranes) and various plant cell wall polysaccharides. It is found in xyloglucans and rhamnogalacturonans I and II. Fucosylation is performed by fucosyltransferases which require the activated form GDP-L-fucose (GDP-Fuc) as the donor substrate.

The formation of GDP-L-fucose occurs via two routes: a) a de novo synthesis route from GDP-α-D-mannose (this pathway), and b) a salvage pathway leading to the formation of UDP-Fuc from free L-fucopyranose (GDP-L-fucose biosynthesis II (from L-fucose)).

Key Notes on the Enzymes:

The de novo synthesis of GDP-Fuc from GDP-D-mannose (GDP-Man) comprises three catalytic steps: a 4,6-dehydration, a 3,5-epimerization, and a 4-reduction. The first reaction step is catalyzed by GDP-mannose 4,6-dehydratase, which involved the formation of the intermediate GDP-4-dehydro-α-D-rhamnose. In Arabidopsis thaliana, the MUR1 encodes a protein which was shown to possess this catalytic activity. In bacteria (Escherichia coli), fungi (Mortierella alpina), plants (Arabidopsis thaliana) and humans, the second and third reactions steps have been shown to be catalyzed by a single bifunctional polypeptide: GDP-fucose synthase [PMID 12881408, 9525924, 8910301, 20035716]. The coexpression of Arabidopsis thaliana MUR1 and GER1 (encoding for GDP-4-keto-6-deoxymannose-3,5-epimerase-4-reductase) genes in yeast cells led to the production of GDP-Fuc from GDP-Man [PMID 12881408].

Reaction steps:
1. GDP-α-D-mannose => GDP-4-dehydro-α-D-rhamnose + H2O (EC 4.2.1.47; GDPMANDEHYDRA-RXN)
   enzyme: GDP-mannose 4,6-dehydratase [Escherichia coli], encoded by gmd (b2053); cofactors: NADP+; activated by Mg2+, Ca2+; inhibited by GDP-L-fucose (competitive), p-chloromercuriphenylsulfonate, GDP-α-D-glucose; located in cytosol
   enzyme: GDP-D-mannose dehydratase, gene not recorded; cofactors: NADP+
   enzyme: GDP-D-mannose 4,6-dehydratase [Pseudomonas aeruginosa], encoded by gmd (PA5453); cofactors: NAD(P)H
   enzyme: GDP-mannose 4,6-dehydratase [Streptomyces sp. FR-008], encoded by fscMIII (Q6W5P5)
   enzyme: GDP-D-mannose 4,6-dehydratase [Vibrio cholerae], encoded by rfbD (VC_0243)
   enzyme: GDP-mannose 4,6-dehydratase [Arabidopsis thaliana], encoded by MUR1 (At3g51160); cofactors: NADPH
   enzyme: GDP-α-D-mannose 4,6-dehydratase [Aggregatibacter actinomycetemcomitans], encoded by gmd (Q9JRN5)
   enzyme: GDP-mannose 4,6-dehydratase [Aneurinibacillus thermoaerophilus], encoded by gmd
2. GDP-4-dehydro-α-D-rhamnose => GDP-4-dehydro-6-deoxy-β-L-galactose (EC 5; FCLEPIM-RXN)
   enzyme: GDP-L-fucose synthase [Arabidopsis thaliana], encoded by GER1 (At1g73250)
   enzyme: GDP-L-fucose synthase [Escherichia coli], encoded by fcl (b2052); located in cytosol
3. GDP-4-dehydro-6-deoxy-β-L-galactose + NADPH + H+ => GDP-β-L-fucose + NADP+ (EC 1; FCLREDUCT-RXN)
   enzyme: GDP-L-fucose synthase [Arabidopsis thaliana], encoded by GER1 (At1g73250)
   enzyme: GDP-L-fucose synthase [Escherichia coli], encoded by fcl (b2052); located in cytosol

Genes (6): gmd, fscMIII, rfbD, MUR1, GER1, fcl
